A compound

Properties:
  Formula: PbHAsO4
  Exact mass: 347.8857
  Mol weight: 347.13

Classification:
  Pesticides > Pesticides > Insecticides > Arsenical insecticides

This compound is Lead arsenate.
KEGG compound C18648
Also called: Lead hydrogen arsenate

Cross-references:
  CAS: 7784-40-9
  PubChem: 124489322
